ANXA2 (Homo sapiens): relations recorded in PhosphoSitePlus

ANXA2 has its phosphorylation controlled by IGF1R [PMID 15302870, 16497976, 17016520, 17287340, 17389395, 17646646 and 63 more]; PRKCA [PMID 2946940, 11106498, 12962548, 18212344, 18412141, 18452278 and 39 more]; PRKCB [PMID 2946940, 11106498, 12962548, 18212344, 18412141, 18491316 and 29 more]; SRC [PMID 15302870, 16497976, 17016520, 17287340, 17389395, 17646646 and 63 more]; YES1 [PMID 15302870, 16497976, 17016520, 17287340, 17389395, 17646646 and 63 more].